A KEGG ortholog group

## Pathways
- Quorum sensing (map02024)

Name of this ortholog: mutacin IV
KEGG ortholog K20321
Symbol: nlmA

## References
- Qi F et al. The group I strain of Streptococcus mutans, UA140, produces both the lantibiotic mutacin I and a nonlantibiotic bacteriocin, mutacin IV. Appl Environ Microbiol 67:15-21 (2001) PMID:11133423
